Viral RNA detection by RLRs and TLRs, signaling pathways and overview of FMDV strategies aimed at its supression
Molecular Mechanisms of Foot-and-Mouth Disease Virus Targeting the Host Antiviral Response. Miguel Rodríguez Pulido, et al. Front Cell Infect Microbiol. 2017;7:252. PMC5468379, F1

Viral RNA detection by RLRs and TLRs, signaling pathways and overview of FMDV strategies aimed at its supression. Interaction of viral RNA with nucleic acid sensing endosomal TLRs or cytosolic RLRs triggers a signaling cascade leading to the establishment of an antiviral state based on type-I IFN and proinflammatory cytokines induction. TLR7/8 and TLR3 signal through MyD88 (myeloid differentiation primary response 88) and TRIF (TIR-domain containing adaptor inducing IFN-β), respectively. When the inactive forms of RIG-I or MDA5 bind viral RNA, the helicases undergo ubiquitin-induced oligomerization and then interact with the adaptor molecule mitochondrial antiviral signaling protein (MAVS) through their caspase activation and recruiting domains (CARD). Activation of MyD88, TRIF, or MAVS triggers a signaling cascade including TRAF family member-associated NF-κB activator (TANK) and tumor necrosis factor (TNF) receptor-associated factor 3 and 6 (TRAF3/6). Then, two distinct pathways involving IKK-α/β/ɤ (IKK-ɤ also known as NEMO) and TBK1/IKK-ε are activated. TBK1 phosphorylates and activates the IFN-regulatory factors 3 and 7 (IRF-3/7) to induce the expression of type-I IFN genes, while the IKK-α/β/ɤ complex leads to activation of the nuclear transcription factor kappa B (NF-κB) and transcription of proinflammatory cytokines. The IFN response is then amplified and spread to surrounding uninfected cells by engagement of the IFN-α/β receptor (IFNAR) through the tyrosine kinases termed Janus kinases (JAKs) and their downstream transcription factors (signal transducers and activators of transcription, STATs), the JAK/STAT signaling cascade, leading to the expression of hundreds of IFN-stimulated genes (ISGs) containing IFN-stimulated response elements (ISREs) in their promoters. Blockade by FMDV at the different steps of the pathway are indicated in red.

Possible Homo sapiens genes, matched automatically to the figure's text: IFNAR1, IFNAR2, TYK2, TLR8, TLR7, TLR3, STAT1, STAT2, MAVS, TANK, TBK1, IRF3
